MNXR167346: reaction in the MetaNetX namespace

Reaction: (5Z,8Z,11Z,14Z)-eicosatetraenoyl-CoA (MNXM1104493) + a 1-O-(1Z-alkenyl)-sn-glycero-3-phosphoethanolamine (MNXM1107282) = 1-O-(1Z)-alkenyl-2-(5Z,8Z,11Z,14Z)-eicosatetraenoyl-sn-glycero-3-phosphoethanolamine (MNXM146813) + CoA (MNXM727276)
Not balanced or not checked.

The same reaction in each source database:
- Rhea 37635: a 1-O-(1Z-alkenyl)-sn-glycero-3-phosphoethanolamine + (5Z,8Z,11Z,14Z)-eicosatetraenoyl-CoA = 1-O-(1Z)-alkenyl-2-(5Z,8Z,11Z,14Z)-eicosatetraenoyl-sn-glycero-3-phosphoethanolamine + CoA
